ACBD5-VAPA complex
Homo sapiens, CORUM

Lipid exchange between the endoplasmic reticulum (ER) and peroxisomes is necessary for the synthesis and catabolism of lipids, the trafficking of cholesterol, and peroxisome biogenesis in mammalian cells. The ER-resident VAMP-associated proteins A and B (VAPA and VAPB) interact with the peroxisomal membrane protein acyl-CoA binding domain containing 5 (ACBD5) and this interaction is required to tether the two organelles together, thereby facilitating the lipid exchange between them (PMID: 28108526).

Functions: ether lipid biosynthetic process; regulation of peroxisome size; lipid homeostasis; endoplasmic reticulum-peroxisome tethering
Cell line: HEK293T cells
Purification: coimmunoprecipitation
Reference: PMID 28108526

Subunits (2):
- ACBD5 (acyl-CoA binding domain containing 5): Acyl-CoA-binding domain-containing protein 5
- VAPA (VAMP associated protein A): Vesicle-associated membrane protein-associated protein A
